Text mining of the figure suggests these Homo sapiens genes: CIT, ASPDH, MAL, ASPA

Caption: The biosynthesis pathway designed in P. pastoris for the production of β-alanine from methanol. AOX: gene encoding alcohol oxidase; ppc: gene encoding PEP carboxylase; pck: gene encoding PEP carboxykinase; aspDH: gene encoding aspartate dehydrogenase; aspC: gene encoding aspartate aminotransferase; aspA: gene encoding aspartate ammonia-lyase; panD: gene encoding aspartate-α-decarboxylases; FALD: formaldehyde; X5P: xylulose-5-phosphate; G3P: glyceraldehyde-3-phosphate; DHAP: dihydroxyacetone phosphate; FBP: fructose-1,6-bisphosphate; F6P: fructose-6-phosphate; E4P: erythrose-4-phosphate; SBP: sedoheptulose-1,7-bisphosphate; S7P: sedoheptulose-7-phosphate; R5P: ribose-5-phosphate; Ru5P: ribulose-5-phosphate; PEP: phosphoenolpyruvate; Glu: glutamate; OAA: oxaloacetate; CIT: Citrate; ICIT: isocitrate; α-KG: α-ketoglutarate; Suc-CoA: succinyl-CoA; SUC: succinate; FUM: fumarate; MAL: malate
Paper: Metabolic engineering of methylotrophic Pichia pastoris for the production of β-alanine. Liangtian Miao, et al. Bioresour Bioprocess. 2021 Dec;8(1):89. PMC10991944, F1
Pathway figure: Metabolic engineering of methylotrophic Pichia pastoris for the production of Beta-alanine
